Complex: SWSAP1-ZSWIM7 complex
Species: Homo sapiens
Database: CORUM
Description: The SWSAP1-ZSWIM7 complex is required for efficient homologous recombination repair in mammalian cells.
Synonyms: SWS1-SWSAP1 complex; Shu complex
Functions: Shu complex
Cell line: HEK293T cells; HeLa cells
Purification: coimmunoprecipitation; molecular sieving; tandem affinity purification
Reference: PMID 21965664

Subunits (2):
- SWSAP1 (SWIM-type zinc finger 7 associated protein 1): ATPase SWSAP1
- ZSWIM7 (zinc finger SWIM-type containing 7): Zinc finger SWIM domain-containing protein 7
